Regulon: YwzG regulon
Species: Pediococcus pentosaceus ATCC 25745
Database: RegPrecise 3
Biological process: Transport
Regulator family: PadR
Regulator locus tag: PEPE_1823
Regulog: YwzG - Lactobacillaceae
Regulator type: Transcription factor
Regulation mode: repressor
Size: 3 genes in 1 operons
Method: comparative genomics reconstruction; positions are relative to the first gene's start codon

Regulated operons:
Operon ywzG-lp_3217-lp_3218
  Site: ATACTATATGAGATATAGTAT at -36 (score 6.8)
  ywzG (PEPE_1823): Predicted transcriptional regulator, PadR family
  lp_3217 (PEPE_1824): Predicted integral membrane protein
  lp_3218 (PEPE_1825): Conserved hypothetical protein
